tylactone synthase 2
KEGG ortholog K24555
Symbol: tylG2

Reactions catalysed
  5 Methylmalonyl-CoA + 2 Malonyl-CoA + (2S)-Ethylmalonyl-CoA + 7 NADPH + 7 H+ <=> 8 CoA + Tylactone + 8 CO2 + 3 H2O + 7 NADP+ (R06448)

Pathways
  Biosynthesis of 12-, 14- and 16-membered macrolides (map00522)
  Type I polyketide structures (map01052)
  Metabolic pathways (map01100)

Modules
  Tylosin biosynthesis, methylmalonyl-CoA + malonyl-CoA => tylactone => tylosin (M00773)

Functional classification
  KEGG Orthology (KO) > Brite Hierarchies > Protein families: metabolism > Polyketide biosynthesis proteins
  Polyketide biosynthesis proteins > Polyketide synthase (PKS) > Modular type I PKS > cis-AT PKS > Tylactone synthase

Cross-references
  RN: R06448

References
  Rawlings BJ. Type I polyketide biosynthesis in bacteria (part B). Nat Prod Rep 18:231-81 (2001) doi:10.1039/B100191O
  Butler AR et al. Impact of thioesterase activity on tylosin biosynthesis in Streptomyces fradiae. Chem Biol 6:287-92 (1999) doi:10.1016/S1074-5521(99)80074-X
